# coniferyl-aldehyde dehydrogenase
KEGG ortholog K00154
EC: 1.2.1.68

Functional classification
  KEGG Orthology (KO) > Not Included in Pathway or Brite > Unclassified: metabolism > Enzymes with EC numbers
  Enzymes > 1. Oxidoreductases > 1.2  Acting on the aldehyde or oxo group of donors > 1.2.1  With NAD+ or NADP+ as acceptor > 1.2.1.68  coniferyl-aldehyde dehydrogenase

Genes in model organisms
  Pseudomonas aeruginosa PAO1: PA0366

Cross-references
  COG: COG1012
  GO: 0050269

References
  Achterholt S et al. Purification and characterization of the coniferyl aldehyde dehydrogenase from Pseudomonas sp. Strain HR199 and molecular characterization of the gene. J Bacteriol 180:4387-91 (1998) PMID:9721273
